Type: protein
Organism: Homo sapiens

Targets:
[this protein] increases the expression of CEBPA by transcriptional regulation (indirect). PMID 21728997
[this protein] increases the expression of PPARG by transcriptional regulation (indirect). PMID 21728997

Regulator: CREBL2
Identifier: O60519
Protein name: cAMP-responsive element-binding protein-like 2